A biosynthetic gene cluster
Organism: Streptomyces bottropensis (NCBI taxon 42235)
Biosynthetic class: PKS, Type II
Locus: KJ437437.1. Evidence linking the locus to the compound: Heterologous expression
Annotation: completeness complete, quality questionable.

Genes, in cluster order
- msnO1 (AHL46681.1; 248 aa, - strand): ketoreductase. predicted role: biosynthetic, additional; domain order PKS_KR
- msnO2 (AHL46682.1; 351 aa, - strand): luciferase-like monooxygenase. predicted role: other
- msnO3 (AHL46683.1; 173 aa, - strand): flavin reductase. predicted role: biosynthetic, additional
- msnH5 (AHL46684.1; 367 aa, - strand): hypothetical protein. predicted role: biosynthetic, additional; domains APH
- msnK2 (AHL46685.1; 401 aa, - strand): ketosynthase. predicted role: biosynthetic; domain order PKS_KS(Iterative-KS)
- msnK1 (AHL46686.1; 421 aa, - strand): ketosynthase. predicted role: biosynthetic; domain order PKS_KS(Iterative-KS)
- msnH6 (AHL46687.1; 281 aa, - strand): hypothetical protein. predicted role: other
- msnO4 (AHL46688.1; 359 aa, - strand): luciferase-like monooxygenase. predicted role: other
- msnO5 (AHL46689.1; 101 aa, - strand): monooxygenase
- msnC1 (AHL46690.1; 415 aa, - strand): putative bifunctional cyclase/dehydratase. predicted role: biosynthetic, additional; domain order Polyketide_cyc2
- msnO6 (AHL46691.1; 105 aa, - strand): monooxygenase
- msnO7 (AHL46692.1; 104 aa, + strand): monooxygenase
- msnC2 (AHL46693.1; 307 aa, + strand): putative cyclase. predicted role: resistance
- msnO8 (AHL46694.1; 334 aa, + strand): luciferase-like monooxygenase. role: activation / processing (shown by knock-out; activity assay)
- msnO9 (AHL46695.1; 323 aa, + strand): putative NADPH:quinone oxidoreductase. predicted role: biosynthetic, additional; domain order PKS_ER
- msnO10 (AHL46696.1; 260 aa, + strand): ketoreductase. predicted role: biosynthetic, additional
- msnK3 (AHL46697.1; 98 aa, + strand): acyl carrier protein. predicted role: biosynthetic, additional; domain order ACP
- msnO11 (AHL46698.1; 261 aa, + strand): ketoreductase. predicted role: biosynthetic, additional; domain order PKS_KR
- msnC3 (AHL46699.1; 314 aa, + strand): putative bifunctional cyclase/dehydratase. predicted role: biosynthetic, additional; domain order Polyketide_cyc2 - Polyketide_cyc2
- msnR1 (AHL46700.1; 283 aa, + strand): SARP regulatory protein. predicted role: regulatory
- msnH7 (AHL46701.1; 303 aa, + strand): hypothetical protein. predicted role: biosynthetic, additional; domains PF00561
- msnH8 (AHL46702.1; 111 aa, + strand): hypothetical protein
- msnR2 (AHL46703.1; 947 aa, - strand): regulatory protein. predicted role: regulatory
- msnM1 (AHL46704.1; 487 aa, - strand): adenosylhomocysteinase. predicted role: biosynthetic, additional; domains 2-Hacid_dh_C
- msnM2 (AHL46705.1; 301 aa, - strand): N5,N10-methylene etrahydrofolate reductase
- msnM3 (AHL46706.1; 582 aa, - strand): methionine synthase

References: PMID 22162248, PMID 24554499

This cluster makes mensacaricin (MIBiG BGC0001177).

Compounds
- mensacaricin: C21H24O9, 420.1420 Da; SMILES C[C@H]1[C@H]([C@@]23C(=O)C4=C([C@@H]([C@@]2(O3)[C@H]([C@@]1(C(=O)[C@H]5[C@@H](O5)C)O)O)OC)C(=CC=C4)OC)O; bioactivity: cytotoxic; database ids pubchem:403671